Reaction: 2 S-Adenosyl-L-methionine + Uroporphyrinogen III <-> 2 S-Adenosyl-L-homocysteine + Precorrin 2 (SABIO-RK)

Methanobacterium ivanovii: uroporphyrinogen-III C-methyltransferase (EC 2.1.1.107), cobA (P29564). Source: Purification, characterization, and molecular cloning of S-adenosyl-L-methionine: uroporphyrinogen III methyltransferase from Methanobacterium ivanovii (PMID 1856165).
  S-Adenosyl-L-methionine + Uroporphyrinogen III => Precorrin 2 + S-Adenosyl-L-homocysteine; rate law Michaelis-Menten; pH 7.7, 30 °C; Km(Uroporphyrinogen III) 5.2e-08 ± 8e-09 M, concentration(Uroporphyrinogen III) 5e-08 to 2e-06 M, Vmax 4.269e-07 mol s^-1 g^-1, concentration(S-Adenosyl-L-methionine) 0.0001 M